RHEA:28502: S-(hydroxymethyl)mycothiol dehydrogenase

Enzyme classification: EC 1.1.1.306, S-(hydroxymethyl)mycothiol dehydrogenase
Equation: S-(hydroxymethyl)mycothiol + NAD(+) = S-formylmycothiol + NADH + H(+)
Left side:
- S-(hydroxymethyl)mycothiol: CHEBI:61586; formula C18H32N2O13S, charge 0; SMILES CC(=O)N[C@@H](CSCO)C(=O)N[C@H]1[C@@H](O[C@@H]2[C@H](O)[C@H](O)[C@@H](O)[C@H](O)[C@H]2O)O[C@H](CO)[C@@H](O)[C@@H]1O
- NAD(+) [NAD(1−)]: CHEBI:57540; formula C21H26N7O14P2, charge -1; SMILES NC(=O)c1ccc[n+]([C@@H]2O[C@H](COP(=O)([O-])OP(=O)([O-])OC[C@H]3O[C@@H](n4cnc5c(N)ncnc54)[C@H](O)[C@@H]3O)[C@@H](O)[C@H]2O)c1
Right side:
- S-formylmycothiol: CHEBI:15735; formula C18H30N2O13S, charge 0; SMILES CC(=O)N[C@@H](CSC=O)C(=O)N[C@H]1[C@@H](O[C@@H]2[C@H](O)[C@H](O)[C@@H](O)[C@H](O)[C@H]2O)O[C@H](CO)[C@@H](O)[C@@H]1O
- NADH [NADH(2−)]: CHEBI:57945; formula C21H27N7O14P2, charge -2; SMILES NC(=O)C1=CN([C@@H]2O[C@H](COP(=O)([O-])OP(=O)([O-])OC[C@H]3O[C@@H](n4cnc5c(N)ncnc54)[C@H](O)[C@@H]3O)[C@@H](O)[C@H]2O)C=CC1
- H(+) [hydron]: CHEBI:15378; formula H, charge 1; SMILES [H+]
Reaction SMILES (left to right): CC(=O)N[C@@H](CSCO)C(=O)N[C@H]1[C@@H](O[C@@H]2[C@H](O)[C@H](O)[C@@H](O)[C@H](O)[C@H]2O)O[C@H](CO)[C@@H](O)[C@@H]1O.NC(=O)C1=CC=C[N+]([C@@H]2O[C@H](COP(=O)([O-])OP(=O)([O-])OC[C@H]3O[C@@H](N4C=NC5=C4N=CN=C5N)[C@H](O)[C@@H]3O)[C@@H](O)[C@H]2O)=C1>>[H]C(=O)SC[C@H](NC(C)=O)C(=O)N[C@H]1[C@@H](O[C@@H]2[C@H](O)[C@H](O)[C@@H](O)[C@H](O)[C@H]2O)O[C@H](CO)[C@@H](O)[C@@H]1O.NC(=O)C1=CN([C@@H]2O[C@H](COP(=O)([O-])OP(=O)([O-])OC[C@H]3O[C@@H](N4C=NC5=C4N=CN=C5N)[C@H](O)[C@@H]3O)[C@@H](O)[C@H]2O)C=CC1.[H+]
Status: approved, chemically balanced.
Gene Ontology function: GO:0050607 S-(hydroxymethyl)mycothiol dehydrogenase activity
Cross-references: MetaCyc 1.2.1.66-RXN; KEGG R09129

Enzymes curated in Swiss-Prot (1 proteins, 1 organisms):
- Amycolatopsis methanolica: S-(hydroxymethyl)mycothiol dehydrogenase (P80094; experimental; PMID:9202149)

Literature: PMID:17286835, PMID:9346279, PMID:9202149
